energy-converting hydrogenase A subunit C
KEGG ortholog K14094
Symbol: ehaC

## Functional classification
* KEGG Orthology (KO) > Not Included in Pathway or Brite > Unclassified: metabolism > Energy metabolism

## Cross-references
* COG: COG4040

## References
* Thauer RK et al. Methanogenic archaea: ecologically relevant differences in energy conservation. Nat Rev Microbiol 6:579-91 (2008) doi:10.1038/nrmicro1931
* Tersteegen A and Hedderich R. Methanobacterium thermoautotrophicum encodes two multisubunit membrane-bound [NiFe] hydrogenases. Transcription of the operons and sequence analysis of the deduced proteins. Eur J Biochem 264:930-43 (1999) doi:10.1046/j.1432-1327.1999.00692.x
* Anderson I et al. Genomic characterization of methanomicrobiales reveals three classes of methanogens. PLoS One 4:e5797 (2009) doi:10.1371/journal.pone.0005797
